Rebeccamycin
KEGG compound C19701

Properties:
* Formula: C27H21Cl2N3O7
* Exact mass: 569.0757
* Mol weight: 570.37

Reactions:
* 4'-O-Demethylrebeccamycin + S-Adenosyl-L-methionine <=> Rebeccamycin + S-Adenosyl-L-homocysteine (R09569, EC 2.1.1.164)

Pathways:
* Staurosporine biosynthesis (map00404)
* Metabolic pathways (map01100)
* Biosynthesis of secondary metabolites (map01110)

Modules:
* Rebeccamycin biosynthesis, tryptophan => rebeccamycin (M00789)

Classification:
* Secondary metabolites in pathway maps [br08011.html] > Biosynthetic pathways and modules of secondary metabolites

Cross-references:
* CAS: 93908-02-2
* PubChem: 135626169
* KNApSAcK: C00017865
